Target: SCFD2
Organism: Homo sapiens
Identifier: Q8WU76
Protein name: Sec1 family domain-containing protein 2

Regulation collected from pathway and interaction resources:
1. AR (Androgen receptor) regulates transcription of SCFD2 [HTRIdb; PMID 20610535]
2. FOXP3 (Forkhead box protein P3) regulates transcription of SCFD2 [HTRIdb; PMID 20554955]
3. TP53 (Cellular tumor antigen p53) induces transcription of SCFD2 [ARACNe-GTEx, HTRI, HTRIdb, DoRothEA confidence D; PMID 16980608]

Intercellular roles and location: intracellular, transmembrane